EC 4.1.2.9: phosphoketolase (BRENDA) (part 1 of 2)
Synonyms: CAC1343, D-xylulose 5-phosphate phosphoketolase, D-Xylulose-5-phosphate D-glyceraldehyde-3-phosphate-lyase, D-Xylulose-5-phosphate phosphoketolase, Pentulose-5-phosphate phosphoketolase, PhK, phosphoketolase, phosphoketolase-1, phosphoketolase-2, PKT, Pu5PPK, X5PPK, Xfp, XPK, XpkA, xylulose-5-phosphate phosphoketolase, xylulose-5-phosphate/fructose-6-phosphate phosphoketolase
KEGG pathways: Carbon fixation in photosynthetic organisms; Pentose phosphate pathway
MetaCyc pathways: Bifidobacterium shunt; heterolactic fermentation

Whitworth, D.A.; Ratledge, C. Phosphoketolase in Rhodotorula graminis and other yeasts (1977), J. Gen. Microbiol., 102, 397-401.
Organisms: Candida sp. (in: Saccharomycetales), Candida sp. (in: Saccharomycetales) 107, Candida tropicalis, Rhodotorula glutinis, Rhodotorula graminis, Vanrija humicola
Natural substrates and products: contribution of phosphoketolase to glucose catabolism is only slight [Rhodotorula graminis]
Substrates and products: D-fructose 6-phosphate + phosphate -> ? [Vanrija humicola]; D-Xylulose 5-phosphate + phosphate -> Acetyl phosphate + D-glyceraldehyde 3-phosphate + H2O [Rhodotorula glutinis, Candida tropicalis, Rhodotorula graminis, Candida sp. (in: Saccharomycetales), Vanrija humicola, Candida sp. (in: Saccharomycetales) 107]
Cofactors: thiamine diphosphate (required) [Rhodotorula graminis]; thiamine diphosphate (Km: 0.000404 mM) [Rhodotorula graminis]
Metals and ions: Mg2+ (required, Km: 0.000395 mM) [Rhodotorula graminis]
Activators (+): phosphate (required) [Rhodotorula graminis]; phosphate (Km: 5.55 mM) [Rhodotorula graminis]
Inhibitors (-): acetyl-CoA [Rhodotorula graminis]; ATP [Rhodotorula graminis]; citrate [Rhodotorula graminis]; dodecanoyl-CoA [Rhodotorula graminis]; NADH [Rhodotorula graminis]; NADPH [Rhodotorula graminis]; phosphoenolpyruvate [Rhodotorula graminis]
KM: 1.25 mM for D-xylulose 5-phosphate [Rhodotorula graminis]
pH optimum: 6 [Rhodotorula graminis]
pH range: 5.5-7 (about 40% of maximal activity at pH 5.5 and at pH 7.0) [Rhodotorula graminis]
Temperature optimum: 30 °C [Rhodotorula graminis]
Temperature range: 27.5-32.5 °C (27.5°C: about 70% of maximal activity, 32.5°C: about 30% of maximal activity) [Rhodotorula graminis]
Storage: 4°C, 24 h, 50% loss of activity [Rhodotorula graminis]
Oxidation stability: phosphate is essential for stability [Rhodotorula graminis]

Lachke, A.H.; Jeffries, T.W. Levels of enzymes of the pentose phosphate pathway in Pachysolen tannophilus Y-2460 and selected mutants (1986), Enzyme Microb. Technol., 8, 353-359.
Organisms: Pachysolen tannophilus
Protein: mutants of Y-2460
Natural substrates and products: enzyme of the pentose phosphate pathway
Substrates and products: D-Xylulose 5-phosphate + phosphate -> Acetyl phosphate + D-glyceraldehyde 3-phosphate + H2O
Localisation: intracellular

Ratledge, C.; Holdsworth, J.E. Properties of a pentulose-5-phosphate phosphoketolase from yeasts grown on xylose (1985), Appl. Microbiol. Biotechnol., 22, 217-221.
Organisms: Cutaneotrichosporon curvatum, Debaryomyces hansenii, Lipomyces starkeyi, Pachysolen tannophilus, Priceomyces medius, Rhodotorula glutinis, Rhodotorula toruloides, Yarrowia lipolytica, [Candida] boidinii
Substrates and products: D-Xylulose 5-phosphate + phosphate -> Acetyl phosphate + D-glyceraldehyde 3-phosphate + H2O [Yarrowia lipolytica, [Candida] boidinii, Lipomyces starkeyi, Rhodotorula glutinis, Rhodotorula toruloides, Pachysolen tannophilus, Cutaneotrichosporon curvatum, Debaryomyces hansenii, Priceomyces medius]; Ribulose 5-phosphate + phosphate -> Acetyl phosphate + D-glyceraldehyde 3-phosphate (about 50% of the activity with D-xylulose 5-phosphate) [Rhodotorula toruloides]; Ribulose 5-phosphate + phosphate -> Acetyl phosphate + D-glyceraldehyde 3-phosphate (higher activity than with D-xylulose 5-phosphate) [Yarrowia lipolytica, [Candida] boidinii, Priceomyces medius]; Ribulose 5-phosphate + phosphate -> Acetyl phosphate + D-glyceraldehyde 3-phosphate (approximately the same activity as with D-xylulose 5-phosphate) [Lipomyces starkeyi, Rhodotorula glutinis, Rhodotorula toruloides, Pachysolen tannophilus, Cutaneotrichosporon curvatum, Debaryomyces hansenii]
KM: 2.4 mM for D-xylulose 5-phosphate [Debaryomyces hansenii]
Specific activity: 0.152 µmol/min/mg (activity with ribulose 5-phosphate) [Debaryomyces hansenii]; 0.591 µmol/min/mg (activity with xylulose 5-phosphate) [Debaryomyces hansenii]
Molecular weight: 50000 Da (gel filtration) [Debaryomyces hansenii]
pH optimum: 7.2-7.4 [Yarrowia lipolytica, [Candida] boidinii, Lipomyces starkeyi, Rhodotorula glutinis, Rhodotorula toruloides, Pachysolen tannophilus, Cutaneotrichosporon curvatum, Debaryomyces hansenii, Priceomyces medius]
pH range: 6.4-8.2 (about 50% of maximal activity at pH 6.4 and 8.2) [Debaryomyces hansenii]

Greenley, D.E.; Smith, D.W. A novel pathway of glucose catabolism in Thiobacillus novellus (1979), Arch. Microbiol., 122, 257-261.
Organisms: no activity in Thiobacillus intermedius, no activity in Thiobacillus thioparus, Starkeya novella, Thiobacillus sp., Thiobacillus sp. A2
Natural substrates and products: enzyme is involved in the pathway of glucose catabolism [Starkeya novella]
Substrates and products: D-fructose 6-phosphate + phosphate -> ? (no reaction) [Starkeya novella, Thiobacillus sp., Thiobacillus sp. A2]; D-Xylulose 5-phosphate + phosphate -> Acetyl phosphate + D-glyceraldehyde 3-phosphate + H2O [Starkeya novella, Thiobacillus sp., Thiobacillus sp. A2]
KM: 4.27 mM for D-xylulose 5-phosphate [Starkeya novella]
pH optimum: 6 [Starkeya novella]
Temperature optimum: 43 °C [Starkeya novella]

Goldberg, M.; Fessenden, J.M.; Racker, E. Phosphoketolase (1966), Methods Enzymol., 9, 515-520.
Organisms: Leuconostoc mesenteroides
Substrates and products: D-fructose 6-phosphate + phosphate -> ?; D-Xylulose 5-phosphate + phosphate -> Acetyl phosphate + D-glyceraldehyde 3-phosphate + H2O
Activators (+): EDTA (stimulates); Sodium borate (stimulate); sulfhydryl compounds (stimulates)
Inhibitors (-): acetyl-CoA (no inhibition); erythrose 4-phosphate; glyceraldehyde 3-phosphate; p-hydroxymercuribenzoate
KM: 4.7 mM for D-xylulose 5-phosphate; 29 mM for fructose 6-phosphate
Specific activity: 9.9 µmol/min/mg
pH optimum: 5.8-7.6
pH stability: 4.5-5.5 (most stable in the range)
Storage: -55°C, several years with little loss of activity; thioglycerol, 12 mM, required for long-term storage

Heath, E.C.; Hurwitz, J.; Horecker, B.L.; Ginsburg, A. Pentose fermentation by Lactobacillus plantarum (1958), J. Biol. Chem., 231, 1009-1029.
Organisms: Lactiplantibacillus plantarum
Natural substrates and products: enzyme is involved in pentose fermentation
Substrates and products: D-fructose 6-phosphate + phosphate -> ? (no reaction); D-Xylulose 5-phosphate + phosphate -> Acetyl phosphate + D-glyceraldehyde 3-phosphate + H2O; Ribulose 5-phosphate + phosphate -> Acetyl phosphate + D-glyceraldehyde 3-phosphate (no activity)
Cofactors: thiamine diphosphate (required)
Metals and ions: Mg2+ (stimulates)
Activators (+): phosphate (required)
Inhibitors (-): Mn2+ (strong inhibition above 1 mM); p-chloromercuribenzoate
Molecular weight: 55000 Da (calculation from ultracentrifugation data)
pH optimum: 6
pH range: 5.5-7 (pH 5.5: about 50% of maximal activity, pH 7.0: about 45% of maximal activity); 6-7 (pH 6.0: maximal activity, little activity above pH 7.0)

Evans, C.T.; Ratledge, C. Induction of xylulose-5-phosphate phosphoketolase in a variety of yeasts grown on D-xylose: the key to efficient xylose metabolism (1984), Arch. Microbiol., 139, 48-52.
Organisms: Candida parapsilosis, Candida parapsilosis NCYC 926, Candida tropicalis, Cutaneotrichosporon curvatum, Cutaneotrichosporon cutaneum, Cyberlindnera saturnus, Debaryomyces robertsiae, Kluyveromyces marxianus, Kluyveromyces phaseolosporus, Kluyveromyces phaseolosporus 108, Lipomyces starkeyi, Lipomyces starkeyi 1809, Ogataea angusta NCYC 495, Pachysolen tannophilus, Pachysolen tannophilus 614, Priceomyces medius, Rhodotorula glutinis, Rhodotorula toruloides, Saccharomyces cerevisiae, Yarrowia lipolytica, [Candida] boidinii, Cyberlindnera jadinii, Ogataea angusta, Ogataea angusta CBS 4732
Protein: strain CBS 321, strain NCYC 359 [Cyberlindnera jadinii]; CBS 4732 [Ogataea angusta, Ogataea angusta CBS 4732]
Substrates and products: D-Xylulose 5-phosphate + phosphate -> Acetyl phosphate + D-glyceraldehyde 3-phosphate + H2O [Cyberlindnera jadinii, Saccharomyces cerevisiae, Yarrowia lipolytica, [Candida] boidinii, Ogataea angusta, Lipomyces starkeyi, Rhodotorula glutinis, Candida tropicalis, Rhodotorula toruloides, Kluyveromyces marxianus, Pachysolen tannophilus, Cutaneotrichosporon cutaneum, Candida parapsilosis, Cutaneotrichosporon curvatum, Priceomyces medius, Kluyveromyces phaseolosporus, Cyberlindnera saturnus, Debaryomyces robertsiae, Ogataea angusta CBS 4732, Lipomyces starkeyi 1809, Candida parapsilosis NCYC 926, Pachysolen tannophilus 614, Kluyveromyces phaseolosporus 108, Ogataea angusta NCYC 495]

Matheron, C.; Delort, A.M.; Gaudet, G.; Forano, E. Re-investigation of glucose metabolism in Fibrobacter succinogenes, using NMR spectroscopy and enzymatic assays. Evidence for pentose phosphates phosphoketolase and pyruvate formate lyase activities (1997), Biochim. Biophys. Acta, 1355, 50-60.
Organisms: Fibrobacter intestinalis, Fibrobacter succinogenes
Protein: strain S85, strain 095, strain HM2 [Fibrobacter succinogenes]
Substrates and products: D-Xylulose 5-phosphate + phosphate -> Acetyl phosphate + D-glyceraldehyde 3-phosphate + H2O [Fibrobacter succinogenes, Fibrobacter intestinalis]

Veiga-da Cunha, M.; Santos, H.; van Schaftingen, A. Pathway and regulation of erythritol formation in Leuconostoc oenos (1993), J. Bacteriol., 175, 3941-3948.
Organisms: Oenococcus oeni, Oenococcus oeni GM
Substrates and products: D-fructose 6-phosphate + phosphate -> ? [Oenococcus oeni, Oenococcus oeni GM]; D-Xylulose 5-phosphate + phosphate -> Acetyl phosphate + D-glyceraldehyde 3-phosphate + H2O [Oenococcus oeni, Oenococcus oeni GM]
Inhibitors (-): fructose 6-phosphate (competitive to xylulose 5-phosphate) [Oenococcus oeni]
KM: 1.6 mM for D-xylulose 5-phosphate [Oenococcus oeni]; 22 mM for fructose 6-phosphate [Oenococcus oeni]
Specific activity: 0.144 µmol/min/mg (activity with fructose 6-phosphate) [Oenococcus oeni]; 2.3 µmol/min/mg (activity with xylulose 5-phosphate) [Oenococcus oeni]

Marounek, M.; Petr, O. Fermentation of glucose and xylose in ruminal strains of Butyrivibrio fibrisolvens (1995), Lett. Appl. Microbiol., 21, 272-276.
Organisms: Butyrivibrio fibrisolvens
Protein: ATCC 19171 and CE51
Substrates and products: D-Xylulose 5-phosphate + phosphate -> Acetyl phosphate + D-glyceraldehyde 3-phosphate + H2O

Singh, A. D-Xylose fermentation and catabolism in Fusarium oxysporum (1992), Biochem. Int., 27, 831-839.
Organisms: Fusarium oxysporum
Substrates and products: D-Xylulose 5-phosphate + phosphate -> Acetyl phosphate + D-glyceraldehyde 3-phosphate + H2O
Source tissue: culture condition:xylose-grown cell

Posthuma, C.C.; Bader, R.; Engelmann, R.; Postma, P.W.; Hengstenberg, W.; Pouwels, P.H. Expression of the xylulose 5-phosphate phosphoketolase gene, xpkA, from Lactobacillus pentosus MD363 is induced by sugars that are fermented via the phosphoketolase pathway and is repressed by glucose mediated by CcpA and the mannose phosphoenolpyruvate phosphotransferase system (2002), Appl. Environ. Microbiol., 68, 831-837.
Organisms: Lactiplantibacillus pentosus, Lactiplantibacillus pentosus MD364
Protein: xpkA (Q937F6) (MD364) [Lactiplantibacillus pentosus, Lactiplantibacillus pentosus MD364]
Substrates and products: D-xylulose 5-phosphate + phosphate -> acetyl phosphate + D-glyceraldehyde 3-phosphate [Lactiplantibacillus pentosus, Lactiplantibacillus pentosus MD364]
Specific activity: 4.455 µmol/min/mg [Lactiplantibacillus pentosus]
Molecular weight: 88700 Da (calculated from amino acid sequence) [Lactiplantibacillus pentosus]; 90000 Da (SDS-PAGE) [Lactiplantibacillus pentosus]
Cloning: expression in Escherichia coli [Lactiplantibacillus pentosus]
Names used: XpkA [Lactiplantibacillus pentosus]

Rohr, L.M.; Teuber, M.; Meile, L. Phosphoketolase, a neglected enzyme of microbial carbohydrate metabolism (2002), Chimia, 56, 270-273.
Organisms: Bifidobacterium animalis subsp. lactis
Natural substrates and products: enzyme of the phosphoketolase pathway
Substrates and products: D-fructose 6-phosphate + phosphate -> ?; D-xylulose 5-phosphate + phosphate -> acetyl phosphate + D-glyceraldehyde 3-phosphate

Meile, L.; Rohr, L.M.; Geissmann, T.A.; Herensperger, M.; Teuber, M. Characterization of the D-xylulose 5-phosphate/D-fructose 6-phosphate phosphoketolase gene (xfp) from Bifidobacterium lactis (2001), J. Bacteriol., 183, 2929-2936.
Organisms: Bifidobacterium animalis subsp. lactis
Protein: xfp (Q9AEM9)
Substrates and products: D-fructose 6-phosphate + phosphate -> ?; D-xylulose 5-phosphate + phosphate -> acetyl phosphate + D-glyceraldehyde 3-phosphate
KM: 10 mM for D-fructose 6-phosphate (37°C, pH 6.5); 45 mM for D-xylulose 5-phosphate (37°C, pH 6.5)
Specific activity: 4.28 µmol/min/mg
Subunits: hexamer (6 * 90000, SDS-PAGE)
Molecular weight: 90000 Da (6 * 90000, SDS-PAGE); 550000 Da (gel filtration)
Names used: Xfp

Sonderegger, M.; Schumperli, M.; Sauer, U. Metabolic engineering of a phosphoketolase pathway for pentose catabolism in Saccharomyces cerevisiae (2004), Appl. Environ. Microbiol., 70, 2892-2897.
Organisms: Saccharomyces cerevisiae
Cloning: installation of a functional phosphoketolase pathway in xylose-fermenting Saccharomyces cerevisiae strain TMB3001c by heterologous expression of phosphotransacetylase and acetaldehyde dehydrogenase in combination with the native phosphoketolase

Arskoeld, E.; Lohmeier-Vogel, E.; Cao, R.; Roos, S.; Radstroem, P.; van Niel, E.W. Phosphoketolase pathway dominates in Lactobacillus reuteri ATCC 55730 containing dual pathways for glycolysis (2008), J. Bacteriol., 190, 206-212.
Organisms: Limosilactobacillus reuteri
Organism: strain ATCC 55730

Chinen, A.; Kozlov, Y.I.; Hara, Y.; Izui, H.; Yasueda, H. Innovative metabolic pathway design for efficient l-glutamate production by suppressing CO2 emission (2007), J. Biosci. Bioeng., 103, 262-269.
Organisms: Bifidobacterium animalis, Bifidobacterium animalis JCM 1190
Protein: xfp (A0PAD9) (strain JCM1190) [Bifidobacterium animalis, Bifidobacterium animalis JCM 1190]
Substrates and products: D-Fructose 6-phosphate + phosphate -> Acetyl phosphate + D-erythrose 4-phosphate + H2O [Bifidobacterium animalis, Bifidobacterium animalis JCM 1190]; D-Xylulose 5-phosphate + phosphate -> Acetyl phosphate + D-glyceraldehyde 3-phosphate + H2O [Bifidobacterium animalis, Bifidobacterium animalis JCM 1190]
Cloning: expressed in Corynebacterium glutamicum [Bifidobacterium animalis]
Names used: PKT [Bifidobacterium animalis]; xylulose-5-phosphate/fructose-6-phosphate phosphoketolase [Bifidobacterium animalis]

Thykaer, J.; Nielsen, J. Evidence, through C13-labelling analysis, of phosphoketolase activity in fungi (2007), Process Biochem., 42, 1050-1055.
Organisms: Aspergillus nidulans, Aspergillus nidulans A187, Penicillium chrysogenum, Penicillium chrysogenum WIS 54-1255, Saccharomyces cerevisiae, Saccharomyces cerevisiae TMB3001
Substrates and products: D-ribulose 5-phosphate + phosphate -> acetyl phosphate + D-glyceraldehyde 3-phosphate + H2O [Saccharomyces cerevisiae, Aspergillus nidulans, Penicillium chrysogenum, Aspergillus nidulans A187, Saccharomyces cerevisiae TMB3001, Penicillium chrysogenum WIS 54-1255]; D-Xylulose 5-phosphate + phosphate -> Acetyl phosphate + D-glyceraldehyde 3-phosphate + H2O [Saccharomyces cerevisiae, Aspergillus nidulans, Penicillium chrysogenum, Aspergillus nidulans A187, Saccharomyces cerevisiae TMB3001, Penicillium chrysogenum WIS 54-1255]

Panagiotou, G.; Andersen, M.R.; Grotkjaer, T.; Regueira, T.B.; Nielsen, J.; Olsson, L. Studies on the production of fungal polyketides in Aspergillus nidulans using systems biology tools (2009), Appl. Environ. Microbiol., 75, 2212-2220.
Organisms: Aspergillus nidulans
Natural substrates and products: D-Xylulose 5-phosphate + phosphate -> Acetyl phosphate + D-glyceraldehyde 3-phosphate + H2O
Application: pharmacology (polyketide natural products play an important role in the treatment of a wide range of human physiological disorders)
Names used: phosphoketolase; XPK; XpkA; xylulose-5-phosphate phosphoketolase

Yevenes, A.; Frey, P.A. Cloning, expression, purification, cofactor requirements, and steady state kinetics of phosphoketolase-2 from Lactobacillus plantarum (2008), Bioorg. Chem., 36, 121-127.
Organisms: Lactiplantibacillus plantarum
Protein: lp_3551 (Q88S87), lp_2659 (Q88U67)
Natural substrates and products: D-fructose 6-phosphate + phosphate -> ?; D-Xylulose 5-phosphate + phosphate -> Acetyl phosphate + D-glyceraldehyde 3-phosphate + H2O
Cofactors: thiamine diphosphate
Metals and ions: Ca2+; Mg2+; Mn2+
Activators (+): calcium thiamine diphosphate; magnesium thiamine diphosphate; manganese thiamine diphosphate
KM: 0.0004 mM for D-fructose 6-phosphate (apparent Km value, Mn2+); 0.032 mM for D-fructofuranose 6-phosphate (apparent Km value, Mg2+); 0.16 mM for D-fructose 6-phosphate (apparent Km value, Ca2+); 2.9 mM for phosphate (D-fructose 6-phosphate and phosphate); 3.6 mM for D-xylulose 5-phosphate (xylulose 5-phosphate and phosphate); 7.5 mM for phosphate (xylulose 5-phosphate and phosphate); 24 mM for D-fructose 6-phosphate (D-fructose 6-phosphate and phosphate)
Specific activity: 0.052 µmol/min/mg (purification step crude extract, histidine tail phosphoketolase-2); 0.2 µmol/min/mg (purification step Biogel P6 column, histidine tail phosphoketolase-2); 0.61 µmol/min/mg (purification step Sephacryl-300 column, histidine tail phosphoketolase-2)
Molecular weight: 90000 Da (SDS-PAGE)
pH optimum: 6 (enzyme assay)
Temperature optimum: 37 °C (enzyme assay)
Cloning: into the vector pET21a+ for expression in Escherichia coli BL21DE3 cells; into the vectors pET21a+ and pET28b+ for expression in Escherichia coli BL21DE3 cells
Purification: recombinant phosphoketolase-2 is purified using Ni-NTA resin, a Biogel P6 and a Sephacryl-300 column, in a second purification approach a DEAE-Sepharose and a Sephadex-300 column are used
Names used: phosphoketolase-1; phosphoketolase-2

Panagiotou, G.; Andersen, M.R.; Grotkjaer, T.; Regueira, T.B.; Hofmann, G.; Nielsen, J.; Olsson, L. Systems analysis unfolds the relationship between the phosphoketolase pathway and growth in Aspergillus nidulans (2008), PLoS ONE, 3, e3847.
Organisms: Aspergillus nidulans
Protein: Q5B3G7
Natural substrates and products: D-xylulose 5-phosphate -> pyruvate + acetyl phosphate; D-Xylulose 5-phosphate + phosphate => Acetyl phosphate + D-glyceraldehyde 3-phosphate + H2O
Cofactors: thiamine diphosphate
Names used: PhK; phosphoketolase

Okano, K.; Yoshida, S.; Tanaka, T.; Ogino, C.; Fukuda, H.; Kondo, A. Homo-D-lactic acid fermentation from arabinose by redirection of the phosphoketolase pathway to the pentose phosphate pathway in L-lactate dehydrogenase gene-deficient Lactobacillus plantarum (2009), Appl. Environ. Microbiol., 75, 5175-5178.
Organisms: Lactiplantibacillus plantarum, Lactiplantibacillus plantarum NCIMB 8826
Variants: the metabolic pathway in L-lactate dehydrogenase gene-deficient Lactobacillus plantarum NCIMB 8826 is engineered, redirection of the phosphoketolase pathway to the pentose phosphate pathway in Lactobacillus plantarum delta ldhL1 by substituting an endogenous phosphoketolase gene (xpk1) with the heterologous transketolase gene (tkt) from Lactococcus lactis IL 1403 is achieved, thereby shifts heterolactic acid fermentation to homolactic acid fermentation [Lactiplantibacillus plantarum]
Application: industry (using the Lactobacillus plantarum NCIMB 8826 strain whose L-lactate dehydrogenase gene is deficient and whose phosphoketolase gene is substituted with a heterologous transketolase gene the fermentation of optically pure D-lactic acid from arabinose is achieved) [Lactiplantibacillus plantarum]
Names used: phosphoketolase [Lactiplantibacillus plantarum]

Okano, K.; Yoshida, S.; Yamada, R.; Tanaka, T.; Ogino, C.; Fukuda, H.; Kondo, A. Improved production of homo-D-lactic acid via xylose fermentation by introduction of xylose assimilation genes and redirection of the phosphoketolase pathway to the pentose phosphate pathway in L-Lactate dehydrogenase gene-deficient Lactobacillus plantarum (2009), Appl. Environ. Microbiol., 75, 7858-7861.
Organisms: Lactiplantibacillus plantarum, Lactiplantibacillus plantarum NCIMB 8826 delta ldhL1 -xpk1::tkt-delta xpk
Variants: since Lactobacillus plantarum has two phosphoketolase genes, xpk1 and xpk2, a delta xpk2 mutant is structured from Lactobacillus plantarum delta ldhL1-xpk1::tkt/pCU-PXylAB. Disruption of xpk2 causes a slight decrease in cell growth and fermentation rates, complete abolition of enzymes that have phosphoketolase activity, combined with introduction of enzymes that function as a bridge to the pentose phosphate pathway, enables homo-lactic acid production by pentose sugar fermentation [Lactiplantibacillus plantarum]
Application: industry (the production of D-lactic acid as well as L-lactic acid is of significant importance for the practical application of polylactic acid, which is an important raw material for bioplastics that can be produced from biomass) [Lactiplantibacillus plantarum]
Names used: phosphoketolase [Lactiplantibacillus plantarum]

Duan, Z.; Shang, Y.; Gao, Q.; Zheng, P.; Wang, C. A phosphoketolase Mpk1 of bacterial origin is adaptively required for full virulence in the insect-pathogenic fungus Metarhizium anisopliae (2009), Environ. Microbiol., 11, 2351-2360.
Organisms: Metarhizium anisopliae
Protein: MPK1 (C1K2N2)
Substrates and products: D-fructose 6-phosphate + phosphate -> ?
Function: evolution (phylogenetic analysis of bacterial and fungal phosphoketolases, fungal phosphoketolases are of bacterial origin)
Expression: up-regulated (the induction with different sugars indicates that the transcription of mpk1 can be upregulated by xylose, hexose sugars (glucose and galactose) or disaccharides (sucrose and trehalose) but not by mannitol, sorbose or sorbitol)
Molecular weight: 92450 Da (calculated)
Names used: phosphoketolase

Petrareanu, G.; Balasu, M.C.; Zander, U.; Scheidig, A.J.; Szedlacsek, S.E. Preliminary X-ray crystallographic analysis of the D-xylulose 5-phosphate phosphoketolase from Lactococcus lactis (2010), Acta Crystallogr. Sect. F, 66, 805-807.
Organisms: Lactococcus lactis, Lactococcus lactis IL 1403
Protein: subsp. lactis [Lactococcus lactis, Lactococcus lactis IL 1403]
Substrates and products: D-Fructose 6-phosphate + phosphate -> Acetyl phosphate + D-erythrose 4-phosphate + H2O (the enzyme has higher activity with D-xylulose 5-phosphate than D-fructose 6-phosphate) [Lactococcus lactis, Lactococcus lactis IL 1403]; D-Fructose 6-phosphate + phosphate -> Acetyl phosphate + D-erythrose 4-phosphate + H2O (the specificity constant for D-xylulose 5-phosphate is significantly higher than that for D-fructose 6-phosphate) [Lactococcus lactis, Lactococcus lactis IL 1403]; D-Xylulose 5-phosphate + phosphate -> Acetyl phosphate + D-glyceraldehyde 3-phosphate + H2O (the specificity constant for D-xylulose 5-phosphate is significantly higher than that for D-fructose 6-phosphate) [Lactococcus lactis, Lactococcus lactis IL 1403]; D-xylulose 5-phosphate + phosphate -> acetyl phosphate + D-glyceraldehyde 3-phosphate (most specific substrate) [Lactococcus lactis, Lactococcus lactis IL 1403]
Cofactors: thiamine diphosphate [Lactococcus lactis]; thiamine diphosphate (dependent on) [Lactococcus lactis]
Metals and ions: Mg2+ (cofactor-bound Mg2+ is required for enzymatic activity) [Lactococcus lactis]
Subunits: x * 95727, calculated from amino acid sequence [Lactococcus lactis]
Molecular weight: 95727 Da (x * 95727, calculated from amino acid sequence) [Lactococcus lactis]
Crystal structure: hanging drop vapor diffusion method, using 17% (w/v) PEG 3350 and 0.2 M NaSCN, at 18°C [Lactococcus lactis]
Cloning: expressed in Escherichia coli BL21 (DE3) RIL cells [Lactococcus lactis]; expressed in Escherichia coli BL21(DE3) RIL cells [Lactococcus lactis]
Purification: HisTrap HP column chromatography and Superdex 200 gel filtration [Lactococcus lactis]; HisTrap Ni2+ metal affinity column chromatography and Superdex 200 gel filtration [Lactococcus lactis]
Names used: D-xylulose 5-phosphate phosphoketolase [Lactococcus lactis]

Sanchez, B.; Zuniga, M.; Gonzalez-Candelas, F.; de los Reyes-Gavilan, C.G.; Margolles, A. Bacterial and eukaryotic phosphoketolases: phylogeny, distribution and evolution (2010), J. Mol. Microbiol. Biotechnol., 18, 37-51.
Organisms: Lactiplantibacillus plantarum
Substrates and products: D-xylulose 5-phosphate + phosphate -> acetyl phosphate + D-glyceraldehyde 3-phosphate
Cofactors: thiamine diphosphate
Names used: X5PPK; Xfp

Shinkawa, S.; Okano, K.; Yoshida, S.; Tanaka, T.; Ogino, C.; Fukuda, H.; Kondo, A. Improved homo L-lactic acid fermentation from xylose by abolishment of the phosphoketolase pathway and enhancement of the pentose phosphate pathway in genetically modified xylose-assimilating Lactococcus lactis (2011), Appl. Microbiol. Biotechnol., 91, 1537-1544.
Organisms: Lactococcus lactis
Function: physiological function (a phosphoketolase disruption mutant harboring the pXylRAB gene for catabolism of xylose lacks the phosphoketolase pathway and produces predominantly lactic acid from xylose via the pentose phosphate pathway, although its fermentation rate slightly decreases. Further introduction of the transketolase gene to disrupted phosphoketolase locus leads to restoration of the fermentation rate. As a result, the strain produces 50.1 g/l of L-lactic acid from xylose with a optical purity of 99.6% and a yield of 1.58 mol per mole xylose consumed)
Application: synthesis (a phosphoketolase disruption mutant harboring the pXylRAB gene for catabolism of xylose lacks the phosphoketolasepathwas pathway and produces predominantly lactic acid from xylose via the pentose phosphate pathway, although its fermentation rate slightly decreases. Further introduction of the transketolase gene to disrupted phosphoketolase locus leads to restoration of the fermentation rate. As a result, the strain produces 50.1 g/l of L-lactic acid from xylose with a optical purity of 99.6% and a yield of 1.58 mol per mole xylose consumed)

Papini, M.; Nookaew, I.; Siewers, V.; Nielsen, J. Physiological characterization of recombinant Saccharomyces cerevisiae expressing the Aspergillus nidulans phosphoketolase pathway: validation of activity through 13C-based metabolic flux analysis (2012), Appl. Microbiol. Biotechnol., 95, 1001-1010.
Organisms: Aspergillus nidulans
Application: synthesis (metabolic engineering strategy to express the fungal genes of the phosphoketolase pathway in Saccharomyces cerevisiae. The utilization of the phosphoketolase pathway does not interfere with glucose assimilation through the Embden-Meyerhof-Parnas pathway and the expression of this route can contribute to increase the acetyl CoA supply)

Kocharin, K.; Siewers, V.; Nielsen, J. Improved polyhydroxybutyrate production by Saccharomyces cerevisiae through the use of the phosphoketolase pathway (2013), Biotechnol. Bioeng., 110, 2216-2224.
Organisms: Aspergillus nidulans
Variants: synthesis (highest polyhydroxybutyrate production by Saccharomyces cerevisiae after 100 h is achieved with a strain harboring the phosphoketolase pathway, i.e xylulose-5-phosphate phosphoketolase EC 4.1.2.9 and acetate kinase EC 2.7.2.1 from Emericella nidulans and an acetyl-CoA synthetase variant L641P from Salmonella enterica on a single episomal plasmid to supply acetyl-CoA without the need of increased NADPH production by gapN integration)

Liu, L.; Zhang, L.; Tang, W.; Gu, Y.; Hua, Q.; Yang, S.; Jiang, W.; Yang, C. Phosphoketolase pathway for xylose catabolism in Clostridium acetobutylicum revealed by 13C metabolic flux analysis (2012), J. Bacteriol., 194, 5413-5422.
Organisms: Clostridium acetobutylicum, Clostridium acetobutylicum DSM 792
Protein: CA_C1343 (Q97JE3) [Clostridium acetobutylicum, Clostridium acetobutylicum DSM 792]
Substrates and products: D-Xylulose 5-phosphate + phosphate -> Acetyl phosphate + D-glyceraldehyde 3-phosphate + H2O [Clostridium acetobutylicum, Clostridium acetobutylicum DSM 792]
Specific activity: 2.01 µmol/min/mg (pH 6.5, 37°C) [Clostridium acetobutylicum]
Function: physiological function (the phosphoketolase pathway is active and contributes up to 40% of the xylose catabolic flux in Clostridium acetobutylicum. The split ratio of the phosphoketolase pathway to the pentose phosphate pathway is markedly increased when the xylose concentration in the culture medium is increased from 10 to 20 g per liter. A phosphoketolase-overexpressing strain shows slightly increased rates of cell growth and xylose consumption during the exponential growth phase. During the subsequent solventogenic phase, the phosphoketolase-overexpressing strain exhibits a strongly reduced xylose uptake rate and solvent yields and a high level of accumulation of acetate up to 75 mM. Unlike the control strain, the phosphoketolase-overexpressing strain does not reassimilate acetate at the solventogenic phase) [Clostridium acetobutylicum]
Names used: CAC1343 [Clostridium acetobutylicum]

Servinsky, M.D.; Germane, K.L.; Liu, S.; Kiel, J.T.; Clark, A.M.; Shankar, J.; Sund, C.J. Arabinose is metabolized via a phosphoketolase pathway in Clostridium acetobutylicum ATCC 824 (2012), J. Ind. Microbiol. Biotechnol., 39, 1859-1867.
Organisms: Clostridium acetobutylicum, Clostridium acetobutylicum DSM 792
Protein: CA_C1343 (Q97JE3) (bi-functional xylulose-5-phosphate/fructose-6-phosphate phosphoketolase) [Clostridium acetobutylicum, Clostridium acetobutylicum DSM 792]
Substrates and products: D-Fructose 6-phosphate + phosphate -> Acetyl phosphate + D-erythrose 4-phosphate + H2O [Clostridium acetobutylicum, Clostridium acetobutylicum DSM 792]; D-Xylulose 5-phosphate + phosphate -> Acetyl phosphate + D-glyceraldehyde 3-phosphate + H2O [Clostridium acetobutylicum, Clostridium acetobutylicum DSM 792]
Specific activity: 6.9 µmol/min/mg (substrate D-xylulose 5-phosphate, pH 6.5, 37°C) [Clostridium acetobutylicum]; 21 µmol/min/mg (substrate D-fructose 6-phosphate, pH 6.5, 37°C) [Clostridium acetobutylicum]
Expression: enzymic activity is present in cells grown on arabinose but not glucose and mRNA expression is induced 185fold during growth on arabinose when compared to growth on glucose [Clostridium acetobutylicum]

Bergman, A.; Siewers, V.; Nielsen, J.; Chen, Y. Functional expression and evaluation of heterologous phosphoketolases in Saccharomyces cerevisiae (2016), AMB Express, 6, 115 .
Organisms: Bifidobacterium adolescentis, Bifidobacterium animalis subsp. lactis, Clostridium acetobutylicum, Lactiplantibacillus plantarum, Bifidobacterium breve, Leuconostoc mesenteroides
Protein: A0A0G9MEQ1 [Bifidobacterium adolescentis]; A0A0L0LT01 [Bifidobacterium breve]; Q5RLY5 [Leuconostoc mesenteroides]
Substrates and products: D-Xylulose 5-phosphate + phosphate -> Acetyl phosphate + D-glyceraldehyde 3-phosphate + H2O (the bifunctional enzyme also shows D-fructose 6-phosphate phosphoketolase activity) [Bifidobacterium animalis subsp. lactis, Clostridium acetobutylicum, Lactiplantibacillus plantarum, Bifidobacterium adolescentis]; D-Xylulose 5-phosphate + phosphate -> Acetyl phosphate + D-glyceraldehyde 3-phosphate + H2O (the bifunctional enzyme also shows fructose-6-phosphate phosphoketolase activity) [Leuconostoc mesenteroides, Bifidobacterium breve]
Function: metabolism (the enzyme catalyzes the formation of acetyl-phosphate, which enzymatically can be converted into acetyl-CoA key precursor in central carbon metabolism) [Bifidobacterium breve, Bifidobacterium animalis subsp. lactis, Clostridium acetobutylicum, Lactiplantibacillus plantarum, Bifidobacterium adolescentis]; metabolism (the enzyme catalyzes the formation of acetyl-phosphate, which enzymatically can be converted into acetyl-CoA-A key precursor in central carbon metabolism) [Leuconostoc mesenteroides, Lactiplantibacillus plantarum]
Cloning: Saccharomyces cerevisiae does not demonstrate efficient phosphoketolase activity naturally. When phosphoketolase fome is expressed in Saccharomyces cerevisiae significant amounts of acetyl-phosphate are produced after provision of sugar phosphate substrates in vitro. Expression of bacterial phosphoketolase in Saccharomyces cerevisiae can efficiently divert intracellular carbon flux toward C2-synthesis, thus showing potential to be used in metabolic engineering strategies aimed to increase yields of acetyl-CoA derived compounds [Leuconostoc mesenteroides, Lactiplantibacillus plantarum]; Saccharomyces cerevisiae does not demonstrate efficient phosphoketolase activity naturally. When phosphoketolase is expressed in Saccharomyces cerevisiae significant amounts of acetyl-phosphate are produced after provision of sugar phosphate substrates in vitro. Expression of bacterial phosphoketolase in Saccharomyces cerevisiae can efficiently divert intracellular carbon flux toward C2-synthesis, thus showing potential to be used in metabolic engineering strategies aimed to increase yields of acetyl-CoA derived compounds [Bifidobacterium animalis subsp. lactis, Clostridium acetobutylicum, Lactiplantibacillus plantarum, Bifidobacterium adolescentis]; Saccharomyces cerevisiae does not demonstrate efficient phosphoketolase activity naturally. When the phosphoketolase is expressed in Saccharomyces cerevisiae significant amounts of acetyl-phosphate are produced after provision of sugar phosphate substrates in vitro. Expression of bacterial phosphoketolase in Saccharomyces cerevisiae can efficiently divert intracellular carbon flux toward C2-synthesis, thus showing potential to be used in metabolic engineering strategies aimed to increase yields of acetyl-CoA derived compounds [Bifidobacterium breve]
Application: biotechnology (expression of bacterial phosphoketolase in Saccharomyces cerevisiae (that does not demonstrate efficient phosphoketolase activity naturally) can efficiently divert intracellular carbon flux toward C2-synthesis, thus showing potential to be used in metabolic engineering strategies aimed to increase yields of acetyl-CoA derived compounds) [Leuconostoc mesenteroides, Bifidobacterium breve, Bifidobacterium animalis subsp. lactis, Clostridium acetobutylicum, Lactiplantibacillus plantarum, Bifidobacterium adolescentis]